One subsystem of Berzins2022 - Crypthecodinium cohnii medium scale model (BioModels MODEL2112300001), a genome-scale metabolic model of Crypthecodinium cohnii: 15 reactions.

reaction | equation | compartment | EC | gene rule | PMID
Fructose-bisphosphate aldolase | D-Fructose 1,6-bisphosphate <-> Glycerone phosphate + D-Glyceraldehyde 3-phosphate | cytoplasm | 4.1.2.13 | - | -
Triose-phosphate isomerase | D-Glyceraldehyde 3-phosphate <-> Glycerone phosphate | cytoplasm | 5.3.1.1 | - | -
Glyceraldehyde-3-phosphate dehydrogenase | NAD+ + Orthophosphate + D-Glyceraldehyde 3-phosphate <-> NADH + H+ + 3-Phospho-D-glyceroyl phosphate | cytoplasm | 1.2.1.12, 1.2.1.59 | - | -
Phosphoglycerate kinase | ATP + 3-Phospho-D-glycerate <-> ADP + 3-Phospho-D-glyceroyl phosphate | cytoplasm | 2.7.2.3 | - | -
sedoheptulose-7-phosphate:D-glyceraldehyde-3-phosphate glycolaldehyde transferase | D-Glyceraldehyde 3-phosphate + Sedoheptulose 7-phosphate <-> D-Ribose 5-phosphate + D-Xylulose 5-phosphate | cytoplasm | 2.2.1.1 | - | -
D-ribose-5-phosphate aldose-ketose-isomerase | D-Ribose 5-phosphate <-> D-Ribulose 5-phosphate | cytoplasm | 5.3.1.6 | - | -
Ribulose 5-phosphate 3-epimerase | D-Ribulose 5-phosphate <-> D-Xylulose 5-phosphate | cytoplasm | 5.1.3.1 | - | -
D-Fructose 6-phosphate:D-glyceraldehyde-3-phosphate glycolaldehyde transferase | D-Fructose 6-phosphate + D-Glyceraldehyde 3-phosphate <-> D-Xylulose 5-phosphate + D-Erythrose 4-phosphate | cytoplasm | 2.2.1.1 | - | -
Malate dehydrogenase  mitochondrial | (S)-Malate + NAD+ <-> H+ + NADH + Oxaloacetate | mitochondrion | 1.1.1.37, 1.1.1.299 | - | -
Malate dehydrogenase | NAD+ + (S)-Malate <-> NADH + Oxaloacetate + H+ | cytoplasm | 1.1.1.37, 1.1.1.299 | - | -
Phosphoenolpyruvate carboxykinase | ATP + Oxaloacetate <-> ADP + CO2 + Phosphoenolpyruvate | cytoplasm | 4.1.1.49 | - | -
Pyruvate,phosphate dikinase. | ATP + Orthophosphate + Pyruvate <-> Diphosphate + AMP + Phosphoenolpyruvate | cytoplasm | 2.7.9.1 | - | -
Phosphoenolpyruvate carboxylase | Orthophosphate + Oxaloacetate <-> H2O + CO2 + Phosphoenolpyruvate | cytoplasm | 4.1.1.31 | - | -
L-Aspartate:2-oxoglutarate aminotransferase[m] | 2-Oxoglutarate + L-Aspartate <-> L-Glutamate + Oxaloacetate | cytoplasm | 2.6.1.1 | - | -
(S)-Malate:NADP+ oxidoreductase(oxaloacetate-decarboxylating) | NADP+ + (S)-Malate <-> NADPH + CO2 + Pyruvate + H+ | cytoplasm | 1.1.1.40 | - | -

Subsystem: Carbon fixation in photosynthetic organisms